CR clusters Euk 6 lactateDehB (SEED subsystem)

Functional roles, each with the reactions it catalyses.

L-lactate dehydrogenase (EC 1.1.1.27)
  rxn00145: 2 Cytochrome c3+ + L-Lactate <=> Pyruvate + 2 Cytochrome c2+
  rxn00499: NAD + L-Lactate <=> NADH + Pyruvate + H+
  rxn08792: L-Lactate + Ubiquinone-8 => Pyruvate + Ubiquinol-8
  rxn08793: L-Lactate + Menaquinone 8 <=> Pyruvate + Menaquinol 8

Class: Experimental Subsystems